2-decaprenyl-6-hydroxyphenol (cpd25883) in ModelSEED biochemistry

formula C56H86O2, charge 0, mass 790.0; SMILES CC(C)=CCC/C(C)=C/CC/C(C)=C/CC/C(C)=C/CC/C(C)=C/CC/C(C)=C/CC/C(C)=C/CC/C(C)=C/CC/C(C)=C/CC/C(C)=C/Cc1cccc(O)c1O; InChIKey CAUJTFNFOAMXRT-XRBHBMLSSA-N

Synonyms: 3-(all-trans-decaprenyl)benzene-1,2-diol; 3-[(2E,6E,10E,14E,18E,22E,26E,30E,34E)-3,7,11,15,19,23,27,31,35,39-decamethyltetraconta-2,6,10,14,18,22,26,30,34,38-decaen-1-yl]benzene-1,2-diol

MetaCyc CPD-9867; ChEBI 84518

Formed in:
- NADPH + O2 + H+ + 2-decaprenylphenol => H2O + NADP + 2-decaprenyl-6-hydroxyphenol (rxn25462, EC 1.14.13.-)
Consumed in:
- S-Adenosyl-L-methionine + 2-decaprenyl-6-hydroxyphenol <=> S-Adenosyl-homocysteine + H+ + 2-methoxy-6-(all-trans-decaprenyl)phenol (rxn22482, EC 2.1.1.222)